Candidate Homo sapiens genes, from OCR of the figure and alias matching: SULT1E1

Caption: Proposed Phytosterol and BR Biosynthetic Pathway for S. viridis Shows Where Genes Encoding Enzymes in the Pathway Were Differentially Expressed in bsl1-1 Mutant Inflorescences and Where Changes in Metabolites Were Observed.BR biosynthesis is highlighted in gray. Subpathways highlighted in purple (from light to dark/left to right) represent the parallel early and late C-6 oxidation pathways and the early C-22 oxidation pathway for BR biosynthesis, respectively. Intermediates that were quantified in wild-type and bsl1-1 mutants are boxed by a dotted line. Those that were significantly decreased in the mutant are boxed in red. Steps catalyzed by enzymes encoded by genes that were differentially expressed in the RNA-seq analyses are boxed by dashed lines (purple = Bsl1; turquoise = SvROT3; dark blue = SvBR6OX1; burnt orange = SvBAS1-L2). Each of these DE genes (asterisks) is associated with two or more metabolic steps, each noted by a blue (upregulated in the mutant) or dark-red (downregulated in the mutant) square. Log2 fold change is indicated for DE genes, their close paralogs, and for SvCYP92A6-L1/2.
Paper: Brassinosteroids Modulate Meristem Fate and Differentiation of Unique Inflorescence Morphology in Setaria viridis. Jiani Yang, et al. Plant Cell. 2018 Jan;30(1):48-66. PMC5810575, F6
Pathway figure: Proposed Phytosterol and BR Biosynthetic Pathway for S
